Validamycin A
KEGG compound C12112
Also called: Validacin; Validamycin; Valimon

Properties
  Formula: C20H35NO13
  Exact mass: 497.2108
  Mol weight: 497.49

Reactions
  Validoxylamine A + UDP-glucose <=> Validamycin A + UDP (R11241, EC 2.4.1.338)
  Validamycin A + 2-Oxoglutarate + Oxygen <=> Validamycin B + Succinate + CO2 (R11340, EC 1.14.11.52)

Pathways
  Acarbose and validamycin biosynthesis (map00525)
  Metabolic pathways (map01100)
  Biosynthesis of secondary metabolites (map01110)

Modules
  Validamycin A biosynthesis, sedoheptulopyranose-7P => validamycin A (M00815)

Classification
  Pesticides > Pesticides > Fungicides > Antibiotic fungicides
  Secondary metabolites in pathway maps [br08011.html] > Biosynthetic pathways and modules of secondary metabolites

Cross-references
  CAS: 37248-47-8
  PubChem: 14259
  KNApSAcK: C00018797
  NIKKAJI: J108.001F
